Reactions and enzymes of one metabolic pathway
1. S-adenosyl-L-methionine + caffeoyl-CoA = S-adenosyl-L-homocysteine + feruloyl-CoA
   enzyme: caffeoyl-CoA O-methyltransferase (EC 2.1.1.104) [Arabidopsis thaliana At1g67980, At4g26220, CCOAOMT1]; tricin synthase (EC 2.1.1.175)
   note: natural substrates
   ids: KEGG R01942; MetaCyc CAFFEOYL-COA-O-METHYLTRANSFERASE-RXN; SABIO-RK 1995; BRENDA BR43863
2. trans-feruloyl-CoA + 2-oxoglutarate + O2 = trans-6-hydroxyferuloyl-CoA + succinate + CO2
   enzyme: feruloyl-CoA 6-hydroxylase (EC 1.14.11.61) [Arabidopsis thaliana F6'H1, F6'H2]
   note: natural substrates
   ids: MetaCyc RXN-12349; BRENDA BR52666
3. 6-Hydroxyferuloyl-CoA <=> Scopoletin + CoA
   enzyme:  (EC SPONTANEOUS)
   note: This conversion involves a trans-cis isomerization followed by a subsequent lactonization to close the side chain. Exact mechanism is unknown. No enzyme has been identified.; natural substrates
   ids: MetaCyc RXN-12350
Gene names in square brackets are Swiss-Prot proteins with that EC number.

Pathway: scopoletin biosynthesis (MetaCyc pathway; reactions matched in BKMS-react)